CDC2
Schizosaccharomyces pombe, iPTMnet

Note: the organism is that of the substrates

Substrates (phosphorylation sites) (4):
- sds23 (protein sds23): S333 (UniProt); PMID 18257517
- dis2 (type 1 serine/threonine-protein phosphatase catalytic subunit Dis2): T316 (UniProt); PMID 7957097
- dis1 (TOG/XMAP215 microtubule plus end tracking polymerase Dis1): S293 (UniProt); S300 (UniProt); S551 (UniProt); S556 (UniProt); S590 (UniProt); T279 (UniProt); PMID 18257517, 7628693
- cut3 (condensin complex SMC subunit Smc4): T19 (UniProt); PMID 10485849
